# yqeIJ

Organism: Escherichia coli K-12 MG1655
Source: RegulonDB 14.5
Location: 2988502-2989786, forward strand
Promoter sequences: the transcription start is the capital letter

Genes in order:
1. yqeI (b2847): putative transcriptional regulator YqeI
2. yqeJ (b2848): protein YqeJ

Transcription units:
- yqeI, yqeJ. Weak evidence.
